Emetine
Rattus norvegicus, Comparative Toxicogenomics Database, MeSH D004640

Emetine results in decreased degradation of mRNA:
- Nefh, Nefl, Nefm (PMID 1280263)

Emetine results in increased expression of mRNA:
- Cyp1b1 (PMID 39580082)

Interactions in context:
- Emetine promotes the reaction [Tetrachlorodibenzodioxin results in increased expression of CYP1B1 mRNA] (PMID 39580082)
- Tetrachlorodibenzodioxin promotes the reaction [Emetine results in increased expression of CYP1B1 mRNA] (PMID 39580082)
